RPRD1B (regulation of nuclear pre-mRNA domain containing 1B)
Signalling relations curated in SPIKE. Organism: Homo sapiens.

- Interacts with: TUBGCP4 (Y2H) [PMID 16189514]